MNXR167591: very-long-chain (3R)-3-hydroxyacyl-CoA dehydratase

Reaction: (2E)-triacontenoyl-CoA (MNXM145962) + H2O (WATER) = (3R)-hydroxytriacontanoyl-CoA (MNXM146013)
Mass and charge balanced.
EC numbers: 4.2.1.134 (very-long-chain (3R)-3-hydroxyacyl-CoA dehydratase)

The same reaction in each source database:
- MetaCyc RXN-20338: (3R)-3-hydroxytriacontanoyl-CoA => trans-triaconta-2-enoyl-CoA + H2O
- Rhea 39235: (3R)-hydroxytriacontanoyl-CoA = (2E)-triacontenoyl-CoA + H2O
